IMP biosynthesis via de novo pathway in Latilactobacillus sakei subsp. sakei (strain 23K) (Lactobacillus sakei subsp. sakei)

Class: Purine metabolism

Sub-pathway: 5-amino-1-(5-phospho-D-ribosyl)imidazole from N(2)-formyl-N(1)-(5-phospho-D-ribosyl)glycinamide
Step 1 of 2: Phosphoribosylformylglycinamidine synthase subunit PurL, gene purL (LCA_0658), UniProt Q38XW7, EC 6.3.5.3
  N(2)-formyl-N(1)-(5-phospho-beta-D-ribosyl)glycinamide + L-glutamine + ATP + H2O = 2-formamido-N(1)-(5-O-phospho-beta-D-ribosyl)acetamidine + L-glutamate + ADP + phosphate + H(+) [RHEA:17129]
  Location: Cytoplasm
  Evidence for the pathway: by sequence model
Step 1 of 2: Phosphoribosylformylglycinamidine synthase subunit PurQ, gene purQ (LCA_0657), UniProt Q38XW8, EC 6.3.5.3, 3.5.1.2
  N(2)-formyl-N(1)-(5-phospho-beta-D-ribosyl)glycinamide + L-glutamine + ATP + H2O = 2-formamido-N(1)-(5-O-phospho-beta-D-ribosyl)acetamidine + L-glutamate + ADP + phosphate + H(+) [RHEA:17129]
  L-glutamine + H2O = L-glutamate + NH4(+) [RHEA:15889]
  Location: Cytoplasm
  Function: Part of the phosphoribosylformylglycinamidine synthase complex involved in the purines biosynthetic pathway. Catalyzes the ATP-dependent conversion of formylglycinamide ribonucleotide (FGAR) and glutamine to yield formylglycinamidine ribonucleotide (FGAM) and glutamate. The FGAM synthase complex is composed of three subunits. PurQ produces an ammonia molecule by converting glutamine to glutamate. PurL transfers the ammonia molecule to FGAR to form FGAM in an ATP-dependent manner. PurS interacts with PurQ and PurL and is thought to assist in the transfer of the ammonia molecule from PurQ to PurL.
  Evidence for the pathway: by sequence model
Step 2 of 2: Phosphoribosylformylglycinamidine cyclo-ligase, gene purM (LCA_0660), UniProt Q93MM7, EC 6.3.3.1
  2-formamido-N(1)-(5-O-phospho-beta-D-ribosyl)acetamidine + ATP = 5-amino-1-(5-phospho-beta-D-ribosyl)imidazole + ADP + phosphate + H(+) [RHEA:23032]
  Location: Cytoplasm
  Evidence for the pathway: by sequence model

Sub-pathway: 5-amino-1-(5-phospho-D-ribosyl)imidazole-4-carboxamide from 5-amino-1-(5-phospho-D-ribosyl)imidazole-4-carboxylate
Step 1 of 2: Phosphoribosylaminoimidazole-succinocarboxamide synthase, gene purC (LCA_0655), UniProt Q38XX0, EC 6.3.2.6
  5-amino-1-(5-phospho-D-ribosyl)imidazole-4-carboxylate + L-aspartate + ATP = (2S)-2-[5-amino-1-(5-phospho-beta-D-ribosyl)imidazole-4-carboxamido]succinate + ADP + phosphate + 2 H(+) [RHEA:22628]
  Evidence for the pathway: by sequence model

Sub-pathway: 5-formamido-1-(5-phospho-D-ribosyl)imidazole-4-carboxamide from 5-amino-1-(5-phospho-D-ribosyl)imidazole-4-carboxamide (10-formyl THF route)
Step 1 of 1: Bifunctional purine biosynthesis protein PurH, gene purH (LCA_0662), UniProt Q38XW3, EC 2.1.2.3, 3.5.4.10
  (6R)-10-formyltetrahydrofolate + 5-amino-1-(5-phospho-beta-D-ribosyl)imidazole-4-carboxamide = 5-formamido-1-(5-phospho-D-ribosyl)imidazole-4-carboxamide + (6S)-5,6,7,8-tetrahydrofolate [RHEA:22192]
  IMP + H2O = 5-formamido-1-(5-phospho-D-ribosyl)imidazole-4-carboxamide [RHEA:18445]
  Evidence for the pathway: by sequence model

Sub-pathway: IMP from 5-formamido-1-(5-phospho-D-ribosyl)imidazole-4-carboxamide
Step 1 of 1: Bifunctional purine biosynthesis protein PurH, gene purH (LCA_0662), UniProt Q38XW3, EC 2.1.2.3, 3.5.4.10
  (6R)-10-formyltetrahydrofolate + 5-amino-1-(5-phospho-beta-D-ribosyl)imidazole-4-carboxamide = 5-formamido-1-(5-phospho-D-ribosyl)imidazole-4-carboxamide + (6S)-5,6,7,8-tetrahydrofolate [RHEA:22192]
  IMP + H2O = 5-formamido-1-(5-phospho-D-ribosyl)imidazole-4-carboxamide [RHEA:18445]
  Evidence for the pathway: by sequence model
